Gene cluster studied by experiment.
Organism: Escherichia albertii
Genome: KY574602, 1-16183
Loci: ARO73574.1-ARO73587.1
Evidence: sequence homology analysis, sugar utilization assay, NMR
PMID: 28672166

Genes in order:

ARO73574.1, 1-894 (+)
ARO73575.1, 1251-1871 (+)
ARO73576.1, 1874-2914 (+)
ARO73577.1, 2917-4179 (+)
ARO73578.1, 4176-5357 (+)
Wzx, 5354-6622 (+)
glucosyltransferase, 6667-7605 (+): CAZyme, GT52
transposase, 8045-8680 (+)
Wzy, 9061-10164 (+)
glycosyltransferase, 10178-11242 (+): CAZyme, GT2 + GT2_Glycos_transf_2
ARO73584.1, 11239-12348 (+): signal transduction protein, Pyr_redox
ARO73585.1, 12341-13255 (+): CAZyme, GT2 + GT2_Glycos_transf_2
ARO73586.1, 13369-14775 (+)
ARO73587.1, 15017-16183 (+)

This is O-antigen biosynthesis locus of Escherichia albertii (PUL0450).